Complex: MalT-MalY transcriptional regulator complex
Organism: Escherichia coli K-12
Complex Portal accession: CPX-8282
Assembly: Heterotetramer

Complex formation represses the activity of MALT (CPX-8283) as a signal transduction ATPase which transcriptionally activates the maltose system responsible for the uptake and metabolism of maltodextrins. MALY represses MALT activity by blocking its oligomerization and strengthening ADP-mediated MALT autoinhibition. Maltotriose binding results in complex disassociation.

Gene Ontology: transcription regulator complex (GO:0005667); sequence-specific DNA binding (GO:0043565); regulation of DNA-templated transcription (GO:0006355)

Components:
pyridoxal 5'-phosphate(2-) (CHEBI:597326), 2 copies
malT (HTH-type transcriptional regulator MalT, UniProt P06993), 2 copies
malY (Protein MalY, UniProt P23256), 2 copies

PDB structures: 8BOB
EMDB maps: EMD-16140
Evidence: physical interaction evidence used in manual assertion (ECO:0000353); intact:EBI-46446490
References: PMID 37582800